SJ 000311413
Homo sapiens, Comparative Toxicogenomics Database, MeSH C570013

Interactions in context:
- SJ 000311413 inhibits the reaction [Triiodothyronine results in increased expression of CYP3A4 mRNA] (PMID 21815645)
- SJ 000311413 inhibits the reaction [Triiodothyronine results in increased expression of G6PC1 mRNA] (PMID 21815645)
- SJ 000311413 inhibits the reaction [Triiodothyronine results in increased expression of MMP11 mRNA] (PMID 21815645)
- SJ 000311413 inhibits the reaction [Triiodothyronine results in increased expression of PCK1 mRNA] (PMID 21815645)
- SJ 000311413 inhibits the reaction [Triiodothyronine results in increased expression of TCIM mRNA] (PMID 21815645)
